Automatic matches of the figure's words to Homo sapiens gene names (unchecked): CD44, BCAM, CD36, VCAM1, CD47

Caption: Adhesion of sickle red blood cells to the endothelium and cell activation. Simplified scheme of the main interactions involved in the abnormal adhesion of the sickle red blood cells to the endothelium. Locally, endothelial damage exposes sub-endothelial structures that also participate to the adhesion process. Some adhesion proteins are activated by extracellular stimuli. It is the case of the basal cell adhesion molecule (Lutheran blood group) (Lu/BCAM) that expresses its adhesion properties only when phosphorylated via the protein kinase A-dependent (PKA) pathway when the red blood cell is activated by epinephrine. 2-AR, type 2 adrenergic receptor; Fn, fibronectin; TSP, thrombospondin; Ln, laminin; α4β1, α4β1 integrin (or VLA-4). [Source: Modified from Elion et al].
Paper: Pathophysiological insights in sickle cell disease. Marie-Hélène Odièvre, et al. Indian J Med Res. 2011 Oct;134(4):532-537. PMC3237253, Fig. 3
Pathway figure: Adhesion of sickle red blood cells to the endothelium and cell activation
